Glycolysis in Desulforudis audaxviator (strain MP104C)

Class: Carbohydrate degradation

Sub-pathway: pyruvate from D-glyceraldehyde 3-phosphate
Step 2 of 5: Phosphoglycerate kinase, gene pgk (Daud_0303), UniProt B1I0X7, EC 2.7.2.3
  (2R)-3-phosphoglycerate + ATP = (2R)-3-phospho-glyceroyl phosphate + ADP [RHEA:14801]
  Location: Cytoplasm
  Evidence for the pathway: by sequence model
Step 3 of 5: 2,3-bisphosphoglycerate-independent phosphoglycerate mutase, gene gpmI (Daud_0305), UniProt B1I0X9, EC 5.4.2.12
  (2R)-2-phosphoglycerate = (2R)-3-phosphoglycerate [RHEA:15901]
  Cofactors: Mn(2+)
  Function: Catalyzes the interconversion of 2-phosphoglycerate and 3-phosphoglycerate.
  Evidence for the pathway: by sequence model
